Ortholog: two-component system, OmpR family, sensor histidine kinase VicK
KEGG ortholog K07652
Symbol: vicK
EC: 2.7.13.3

Pathways:
* Two-component system (map02020)

Functional classification:
* KEGG Orthology (KO) > Brite Hierarchies > Protein families: metabolism > Protein kinases
* KEGG Orthology (KO) > Brite Hierarchies > Protein families: signaling and cellular processes > Two-component system
* Enzymes > 2. Transferases > 2.7  Transferring phosphorus-containing groups > 2.7.13  Protein-histidine kinases > 2.7.13.3  histidine kinase
* Protein kinases > Histidine kinases > OmpR family
* Two-component system > OmpR family > VicK-VicR (cell wall metabolism)

Genes in model organisms:
* Bacillus subtilis subsp. subtilis 168: walK

Cross-references:
* COG: COG5002
* GO: 0000155

References:
* Dubrac S et al. New insights into the WalK/WalR (YycG/YycF) essential signal transduction pathway reveal a major role in controlling cell wall metabolism and biofilm formation in Staphylococcus aureus. J Bacteriol 189:8257-69 (2007) doi:10.1128/JB.00645-07
